Target: EYA3
Organism: Homo sapiens
Identifier: Q99504
Protein name: Protein phosphatase EYA3

Regulation collected from pathway and interaction resources:
ATM (Serine-protein kinase ATM) acts on EYA3 [HPRD, PhosphoSite, SPIKE, iPTMnet, phosphoELM; PMID 17525332]
ATR (Serine/threonine-protein kinase ATR) acts on EYA3 [SPIKE; PMID 18077418]
SRC (Proto-oncogene tyrosine-protein kinase Src) acts on EYA3 [PhosphoSite, REACH; PMID 31847183]
Signalling regulators without a cited paper, each acts on EYA3: CDK2 [HPRD, PhosphoSite, iPTMnet, phosphoELM]
AR (Androgen receptor) regulates transcription of EYA3 [HTRIdb; PMID 20610535]
FLI1 (Friend leukemia integration 1 transcription factor) induces transcription of EYA3 [ExTRI, JASPAR, TRRUST, DoRothEA confidence A; PMID 22723308]
hsa-miR-570 targets the mRNA of EYA3 [miRTarBase; PMID 33710774]
hsa-miR-646 targets the mRNA of EYA3 [miRTarBase; PMID 33710774]
hsa-miR-708 targets the mRNA of EYA3 [miRTarBase; PMID 22723308]
hsa-miR-885-5p targets the mRNA of EYA3 [miRTarBase; PMID 33710774]
Phosphorylation at Tyr67 by SRC [PhosphoSite]
Phosphorylation at Tyr72 by SRC [PhosphoSite, REACH; PMID 31847183]
Phosphorylation at Tyr77 by SRC [PhosphoSite]
Phosphorylation at Tyr90 by SRC [PhosphoSite]
Phosphorylation at Tyr96 by SRC [PhosphoSite]
Phosphorylation at Tyr105 by SRC [PhosphoSite]
Phosphorylation at Tyr108 by SRC [PhosphoSite]
Phosphorylation at Ser138 by SRC [PhosphoSite]
Phosphorylation at Ser157 by SRC [PhosphoSite]
Phosphorylation at Tyr208 by SRC [PhosphoSite]
Phosphorylation at Ser225 by SRC [PhosphoSite]
Phosphorylation at Tyr237 by SRC [PhosphoSite]
Phosphorylation at Ser266 by ATM [HPRD, PhosphoSite, phosphoELM]; CDK2 [HPRD, PhosphoSite, phosphoELM]
Phosphorylation at Thr268 by CDK2 [PhosphoSite]
Phosphorylation at Thr269 by CDK2 [PhosphoSite]
Phosphorylation at Ser271 by CDK2 [PhosphoSite]
Phosphorylation at Tyr325 by SRC [PhosphoSite]
Phosphorylation at Tyr426 by SRC [PhosphoSite]
Phosphorylation at Ser438 by SRC [PhosphoSite]
Phosphorylation at Tyr508 by SRC [PhosphoSite]
Phosphorylation at Tyr532 by SRC [PhosphoSite]
Binding partners, no direction known: SIX5 [HPRD, SPIKE; PMID 10490620, 16713569]

Intercellular roles and location: intracellular